E3 ubiquitin ligase: TOM1 (target of myb1 membrane trafficking protein)
Species: Homo sapiens
Database: UbiBrowser, known E3 ligase substrates
Description: E3 family: Other

Substrates (2):
- NAB2 (NGFI-A binding protein 2): PMID 22199232
- CDC6 (cell division cycle 6): PMID 23129771
